Relations of Homo sapiens ZNG1B in Comparative Toxicogenomics Database, through Pathway Commons
Pathway Commons computed the links between genes from records about chemicals. Many just mean that two genes share a chemical or a treatment in the cited papers.

ZNG1B is affected by CGP 52608 [PMID 28238834]; N(alpha)-methyl-L-tryptophan [PMID 31054353]; aflatoxin B1 [PMID 27153756]; aristolochic acid A [PMID 33212167]; copper(II) sulfate [PMID 19549813]; dicrotophos [PMID 28302478]; levonorgestrel [PMID 19074003]; testosterone undecanoate [PMID 19074003].
ZNG1B is in a complex with RORA.